A compound

Properties
- Formula: C12H6Cl2NO2. Na
- Exact mass: 288.9673
- Mol weight: 290.07

Name of this compound: 2,6-Dichlorophenolindophenol sodium salt
KEGG compound C03822
Also called: 2,6-Dichloroindophenol sodium salt

Cross-references
- CAS: 620-45-1
- PubChem: 6565
- NIKKAJI: J9.444G
